A drug group

## Class
  Cardiovascular agent

Name of this drug group: Adrenergic receptor antagonist
KEGG drug group DG01466

## Members
  alpha-Adrenergic receptor antagonist
  DG01457  alpha1-Adrenergic receptor antagonist
  DG00253  Prazosin
  D08411  Prazosin (INN)
  D00609  Prazosin hydrochloride (JP19/USP)  <JP/US>
  DG00254  Indoramin
  D04531  Indoramin (USAN/INN)
  D04532  Indoramin hydrochloride (USAN)
  DG00255  Trimazosin
  D08212  Trimazosin (INN)
  D06234  Trimazosin hydrochloride (USAN)
  DG00256  Doxazosin
  D07874  Doxazosin (INN)
  D00608  Doxazosin mesylate (USP); Doxazosin mesilate (JP19)  <JP/US>
  DG00257  Urapidil
  D01333  Urapidil (JP19/INN)  <JP>
  D08662  Urapidil hydrochloride
  DG00265  Ketanserin
  D02363  Ketanserin (USAN/INN)
  D08099  Ketanserin tartrate
  DG00283  Nicergoline
  D01290  Nicergoline (JP19/USAN/INN)  <JP>
  D08271  Nicergoline tartrate
  DG00287  Moxisylyte
  D08239  Moxisylyte (INN)
  D01571  Moxisylyte hydrochloride (JAN)
  DG00292  Ifenprodil
  D08064  Ifenprodil (INN)
  D01445  Ifenprodil tartrate (JP19)  <JP>
  DG00489  Alfuzosin
  D07124  Alfuzosin (INN)
  D01692  Alfuzosin hydrochloride (JAN/USAN)  <US>
  DG00490  Tamsulosin
  D08560  Tamsulosin (INN)
  D01024  Tamsulosin hydrochloride (JP19/USP)  <JP/US>
  DG00491  Terazosin
  D08569  Terazosin (INN)
  D00610  Terazosin hydrochloride (USP); Terazosin hydrochloride hydrate (JAN)  <JP/US>
  D11585  Terazosin hydrochloride anhydrous  <US>
  D01965  Silodosin (JP19/INN)  <JP/US>
  DG00898  Olanzapine
  D00454  Olanzapine (JAN/USP/INN)  <JP/US>
  D06623  Olanzapine pamoate (USAN)  <US>
  DG01316  Bunazosin
  D07550  Bunazosin (INN)
  D01887  Bunazosin hydrochloride (JP19)  <JP>
  D01674  Naftopidil (JP19/INN)  <JP>
  D04184  Fiduxosin hydrochloride (USAN)
  D05395  Pelanserin hydrochloride (USAN)
  DG01460  alpha2-Adrenergic receptor antagonist
  DG00485  Yohimbine
  D08685  Yohimbine (DCF)
  D06671  Yohimbine hydrochloride (USP)
  DG00867  Chlorpromazine
  D00270  Chlorpromazine (USP/INN)
  D00789  Chlorpromazine hydrochloride (JP19/USP)  <JP/US>
  D03274  Chlorpromazine hibenzate (JAN)
  D04034  Chlorpromazine phenolphthalinate (JAN)  <JP>
  D09819  Chlorpromazine tannate (JAN)
  DG00951  Mianserin
  D08216  Mianserin (INN)
  D01358  Mianserin hydrochloride (JAN/USAN)  <JP>
  DG02838  Mirtazapine
  D00563  Mirtazapine (JAN/USP/INN)  <JP/US>
  D11056  Mirtazapine hydrate (JAN)
  DG01231  Setiptiline
  D08511  Setiptiline (INN)
  D02034  Setiptiline maleate (JAN)  <JP>
  D02569  Sunepitron hydrochloride (USAN)
  D02972  Aptazapine maleate (USAN)
  D03002  Atipamezole (USAN/INN)
  D03672  Delequamine hydrochloride (USAN)
  D04223  Fluparoxan hydrochloride (USAN)
  D04514  Imiloxan hydrochloride (USAN)
  DG00280  Phentolamine
  D08362  Phentolamine (INN)
  D00509  Phentolamine mesylate (USP); Phentolamine mesilate (JAN/INN)  <JP/US>
  DG00281  Tolazoline
  D08614  Tolazoline (INN)
  D00997  Tolazoline hydrochloride (JAN/USP)
  DG00285  Phenoxybenzamine
  D08358  Phenoxybenzamine (INN)
  D00507  Phenoxybenzamine hydrochloride (USP)  <US>
  beta-Adrenergic receptor antagonist (Beta blocker)
  DG01461  beta1-Adrenergic receptor antagonist
  D05587  Practolol (USAN)
  DG00313  Metoprolol
  D02358  Metoprolol (USAN/INN)
  D00601  Metoprolol tartrate (JP19/USP)  <JP/US>
  D00635  Metoprolol succinate (USP)  <US>
  D05011  Metoprolol fumarate (USP)
  D00235  Atenolol (JP19/USP/INN)  <JP/US>
  DG00314  Acebutolol
  D02338  Acebutolol (USAN/INN)
  D00597  Acebutolol hydrochloride (JP19/USP)  <US>
  DG00315  Betaxolol
  D07526  Betaxolol (INN)
  D00598  Betaxolol hydrochloride (JP19/USP)  <JP/US>
  DG00316  Bisoprolol
  D02342  Bisoprolol (JAN/USAN/INN)  <JP>
  D00634  Bisoprolol fumarate (JP19/USP)  <JP/US>
  DG00317  Celiprolol
  D07660  Celiprolol (INN)
  D01741  Celiprolol hydrochloride (JAN/USAN)  <JP>
  DG00318  Esmolol
  D07916  Esmolol (INN)
  D00644  Esmolol hydrochloride (JAN/USP)  <JP/US>
  D06646  Epanolol (USAN/INN)
  D01471  Esatenolol (JAN/INN)
  DG00319  Nebivolol
  D05127  Nebivolol (USAN/INN)
  D06622  Nebivolol hydrochloride (USAN)  <US>
  D07184  Talinolol (INN)
  DG03235  Landiolol
  D12410  Landiolol (USAN/INN)
  D01847  Landiolol hydrochloride (JAN/USAN)  <JP/US>
  D03449  Cetamolol hydrochloride (USAN)
  D03490  Cicloprolol hydrochloride (USAN)
  D04710  Levobetaxolol hydrochloride (USAN)
  DG01462  beta2-Adrenergic receptor antagonist
  D03170  Bucindolol hydrochloride (USAN)
  D03198  Butoxamine hydrochloride (USAN)
  D07608  Carazolol (INN)
  DG00303  Alprenolol
  D07156  Alprenolol (INN)
  D01182  Alprenolol hydrochloride (JP19/USAN)
  DG00304  Oxprenolol
  D08318  Oxprenolol (INN)
  D01806  Oxprenolol hydrochloride (JP19/USP)
  D00513  Pindolol (JP19/USP/INN)  <US>
  DG00305  Propranolol
  D08443  Propranolol (INN)
  D00483  Propranolol hydrochloride (JP19/USP)  <JP/US>
  DG00306  Timolol
  D08600  Timolol (INN)
  D00378  Timolol (USAN)  <US>
  D00603  Timolol maleate (JP19/USP)  <JP/US>
  DG00307  Sotalol
  D08525  Sotalol (INN)
  D01026  Sotalol hydrochloride (JAN/USP)  <JP/US>
  D00432  Nadolol (JP19/USP/INN)  <JP/US>
  D07181  Mepindolol (INN)
  DG00308  Carteolol
  D07624  Carteolol (INN)
  D00599  Carteolol hydrochloride (JP19/USP)  <JP/US>
  DG00309  Tertatolol
  D07182  Tertatolol (INN)
  D08572  Tertatolol hydrochloride
  DG00310  Bopindolol
  D07537  Bopindolol (INN)
  D01794  Bopindolol malonate (JAN)
  DG00311  Bupranolol
  D07590  Bupranolol (INN)
  D01454  Bupranolol hydrochloride (JP19)
  DG00312  Penbutolol
  D08074  Penbutolol (INN)
  D00602  Penbutolol sulfate (JP19/USP)
  D07183  Cloranolol (INN)
  DG01136  Levobunolol
  D08115  Levobunolol (INN)
  D01025  Levobunolol hydrochloride (JAN/USP)  <JP/US>
  DG01137  Metipranolol
  D02374  Metipranolol (USAN/INN)
  D02081  Metipranolol hydrochloride
  DG01138  Befunolol
  D07496  Befunolol (INN)
  D01512  Befunolol hydrochloride (JAN)
  DG01317  Medroxalol
  D04888  Medroxalol (USAN/INN)
  D04889  Medroxalol hydrochloride (USAN)
  DG01322  Tilisolol
  D08598  Tilisolol (INN)
  D01795  Tilisolol hydrochloride (JAN)
  DG01323  Indenolol
  D08078  Indenolol (INN)
  D01958  Indenolol hydrochloride (JP19)
  D01492  Bucumolol hydrochloride (JP19)
  D01504  Bufetolol hydrochloride (JP19)
  D02389  Primidolol (USAN/INN)
  D02765  Adaprolol maleate (USAN)
  D02834  Alprenoxime hydrochloride (USAN)
  D03177  Bunolol hydrochloride (USAN)
  D03729  Dexpropranolol hydrochloride (USAN)
  D03759  Diacetolol hydrochloride (USAN)
  D04190  Flestolol sulfate (USAN)
  D05345  Pamatolol sulfate (USAN)
  D09843  Beradilol monoethyl maleate (JAN)
  alpha1 and beta-Adrenergic receptor antagonist
  DG00320  Labetalol
  D08106  Labetalol (INN)
  D00600  Labetalol hydrochloride (JP19/USP)  <JP/US>
  DG00321  Carvedilol
  D00255  Carvedilol (JP19/USP/INN)  <JP/US>
  D03415  Carvedilol phosphate (USAN); Carvedilol phosphate hydrate (JAN)  <US>
  D01369  Bevantolol hydrochloride (JAN/USAN)  <JP>
  DG01302  Amosulalol
  D07451  Amosulalol (INN)
  D01469  Amosulalol hydrochloride (JP19)  <JP>
  DG01303  Arotinolol
  D07465  Arotinolol (INN)
  D01830  Arotinolol hydrochloride (JP19)  <JP>
  D01691  Nipradilol (JAN/INN)  <JP>
  D01444  Bunitrolol hydrochloride (JAN)
